Ribosomal protein/ based on similarity

Organism: Bacillus subtilis 168
Source: SubtiWiki functional category

Genes and their functions:
- rplGA (BSU_16620): unknown
   reaction: binds K-turns in RNA switches as the occur in the L-box, the S-box and the T-box [PMID 22355167]
   localization: ribosome (according to UniProt)
- yfjL (BSU_08050): unknown

Parent categories: Information processing > Protein synthesis, modification and degradation > Translation
